Zfp119a (MGI:MGI:1345189)
Organism: Mus musculus
Type: Gene Ontology causal activity model

Annotated activities:
- Zfp119a has protein binding; input Trim28 [physical interaction: PMID 15322135]